Regulated entity: CDC5L
Type: protein
Organism: Homo sapiens
Identifier: Q99459
Protein name: Cell division cycle 5-like protein

Curated causal relations that act on it:
TTF2 (Transcription termination factor 2) stabilizes CDC5L by binding.
  Evidence (PMID 12927788; Homo sapiens, HeLa cell): HLodestar/HuF2 associates with CDC5L in cell lysates and HeLa nuclear extracts. It is possible that during the cell division cycle, hLodestar/HuF2's associates with transcription/splicing complexes in order to inhibit transcription/splicing prior to the start of mitosis and/or functions in stabilizing nuclear complexes containing splicing factors (e.g., the CDC5L complex) so that these are available for re-initiation of splicing at the end of mitosis when gene expression is re-established in cells.

CDK1 (Cyclin-dependent kinase 1) up-regulates the activity of CDC5L by phosphorylation.
  Evidence (PMID 27210759; Homo sapiens): Cdc5-dependent Net1 phosphorylation and Cdc14 release from the nucleolus require prior Cdc5 activation by Cdk1 and active separase to promote Cdc14 activation. Cdk1 initially phosphorylates Cdc5, mostly at T242 and T238 (T242 phosphorylation is especially relevant based on our results), and phosphorylation activates its kinase activity, which is essential for anaphase progression.

CDC7 (Cell division cycle 7-related protein kinase) down-regulates the activity of CDC5L by phosphorylation.
  Evidence (PMID 32099015; Homo sapiens): During SPOC, Dbf4 binds to Cdc5 and promotes Cdc7-mediated phosphorylation of Cdc5, which then presumably prevents Cdc5 from recognizing its substrates in the MEN pathway .

CHEK2 (Serine/threonine-protein kinase Chk2) down-regulates the activity of CDC5L by phosphorylation.
  Evidence (PMID 32059558; Homo sapiens): Remarkably, however, the activation of the DDC triggers a Rad53-dependent phosphorylation of Cdc5 that inhibits the polo-like kinase, thus favoring Cdh1 activity and subsequently also restraining spindle elongation and anaphase progression [34,54] (Figure 1).